Ternary complex (LRRC7, CAMK2a, ACTN4)

Organism: Homo sapiens

Subunits
Alpha-actinin-4 (ACTN4, UniProt O43707). F-actin cross-linking protein which is thought to anchor actin to a variety of intracellular structures. This is a bundling protein (Probable). Probably involved in vesicular trafficking via its association with the CART complex. The CART complex is necessary for efficient transferrin receptor recycling but not for EGFR degradation (PubMed:15772161). Involved in tight junction assembly in epithelial cells probably through interaction with MICALL2. Links MICALL2 to the actin cytoskeleton and recruits it to the tight junctions (By similarity). May also function as a transcriptional coactivator, stimulating transcription mediated by the nuclear hormone receptors PPARG and RARA (PubMed:22351778).
Calcium/calmodulin-dependent protein kinase type II subunit alpha (CAMK2A, UniProt Q9UQM7), EC 2.7.11.17. CaM-kinase II (CAMK2) is a prominent kinase in the central nervous system that may function in long-term potentiation and neurotransmitter release. Member of the NMDAR signaling complex in excitatory synapses it may regulate NMDAR-dependent potentiation of the AMPAR and synaptic plasticity (By similarity).
Leucine-rich repeat-containing protein 7 (LRRC7, UniProt Q96NW7). Required for normal synaptic spine architecture and function. Necessary for DISC1 and GRM5 localization to postsynaptic density complexes and for both N-methyl D-aspartate receptor-dependent and metabotropic glutamate receptor-dependent long term depression.

Regulation
Calmodulin-like protein 6 activates (+) Ternary complex (LRRC7, CAMK2a, ACTN4)